UDP-galactopyranose mutase (EC 5.4.99.9): catalytic mechanism

UDP-galactopyranose mutase catalyses the ring contraction of a non-reducing sugar via a redox-reaction, transforming UDP-D-galactopyranose to UDP-D-galacto-1,4-furanose. This product (UDP-Galf) is the precursor of the D-galactofuranose (Galf) residues found in bacterial and parasitic cell walls, including those of many pathogens such as Mycobacterium tuberculosis and Trypanosoma cruzi. The mutase enzyme is essential for the viability of mycobacteria and is not found in humans, making it a potential therapeutic target. A novel mechanism involving reduced FAD acting as a nucleophile has been proposed.
Reference protein: UDP-galactopyranose mutase, glf (P37747) of Escherichia coli (strain K12)
Reaction: UDP-alpha-D-galactose(2-) (CHEBI:66914) => UDP-alpha-D-galactofuranose(2-) (CHEBI:66915)

Mechanism proposal 1 (rating 3 of 3): Nucleophilic attack by N5 of reduced FAD on C1 of UDP-Galp via an SN2 type mechanism that results in the loss of UDP. The charged leaving group is stabilised by electrostatic and hydrogen bonding interactions with Arg170 and Arg278. The imminium intermediate is formed by a second attack of FAD N5 lone pair on C1 of the sugar. This results in the opening of the ring at the OH6 position. The negative charge at N1 is required to increase the nucleophilicity of N5.The intramolecular nucleophilic attack by OH4 on the imminium group forms a new galactofuranose ring still bound to N5 of the reduced FAD. To release the sugar from the enzyme cofactor, UDP attacks the C1 position leading to lysis of the C1-N5 bond and release of UDP-Galf.
Step 1. The lone pair of electrons present on the reduced FAD attack the anomeric carbon, forming a substrate-cofactor covalent complex.
Step 2. The FAD N5 atom uses electron density accumulating from the cleavage of the N-H bond to initiate an internal elimination reaction, resulting in the cleavage of the sugar ring while covalently attached to the cofactor. The rearrangements of protonation states have been inferred.
Step 3. The opened ring now undergoes a five exo-tet cyclisation reaction with the C4-OH, which is enthalpically more favourable to the six exo-tet attack, which would give the original six-membered ring. The rearrangements of protonation states have been inferred.
Step 4. The phosphate group then attacks the intermediate anomeric carbon to eliminate the FAD cofactor and generate the final product.
Chemical components: bimolecular nucleophilic addition, native state of cofactor regenerated, inferred reaction step, unimolecular elimination by the conjugate base, cofactor used, intermediate formation, proton transfer
References: QM/MM molecular dynamics study of the galactopyranose → galactofuranose reaction catalysed by Trypanosoma cruzi UDP-galactopyranose mutase. (PMID:25299056); In Crystallo Capture of a Covalent Intermediate in the UDP-Galactopyranose Mutase Reaction. (PMID:26836146); Chemical mechanism of UDP-galactopyranose mutase from Trypanosoma cruzi: a potential drug target against Chagas' disease. (PMID:22448231); Study of Uridine 5'-Diphosphate (UDP)-Galactopyranose Mutase Using UDP-5-Fluorogalactopyranose as a Probe: Incubation Results and Mechanistic Implications. (PMID:27384425); Structural insight into the unique substrate binding mechanism and flavin redox state of UDP-galactopyranose mutase from Aspergillus fumigatus. (PMID:22334662); X-ray crystallography reveals a reduced substrate complex of UDP-galactopyranose mutase poised for covalent catalysis by flavin. (PMID:19719175); Nucleophilic participation of reduced flavin coenzyme in mechanism of UDP-galactopyranose mutase. (PMID:22187430); Contributions of unique active site residues of eukaryotic UDP-galactopyranose mutases to substrate recognition and active site dynamics. (PMID:25412209); Structure, mechanism, and dynamics of UDP-galactopyranose mutase. (PMID:24096172)

Mechanism proposal 2 (rating 2 of 3): Nucleophilic attack by N5 of reduced FAD on C1 of UDP-Galp via an SN1 or SN2 type mechanism results in the loss of UDP. This proposal represents the SN1 mechanism. The charged leaving group is stabilised by electrostatic and hydrogen bonding interactions with Arg170 and Arg278. The imminium intermediate is formed by a second attack of FAD N5 lone pair on C1 of the sugar. This results in the opening of the ring at the OH6 position. The negative charge at N1 is required to increase the nucleophilicity of N5.The intramolecular nucleophilic attack by OH4 on the imminium group forms a new galactofuranose ring still bound to N5 of the reduced FAD. To release the sugar from the enzyme cofactor, UDP attacks the C1 position leading to lysis of the C1-N5 bond and release of UDP-Galf.
Step 1. Chemical modification of the substrate suggests the departure of UDP to occur by an SN1 type mechanism, with the ring oxygen eliminating UDP and forming an oxonium intermediate [PMID:17266324]. Evidence from mutagenesis studies of homologous proteins from other species suggests the main role of the active site amino acids is to anchor the substrate, intermediates and cofactor into a reactive conformation and also to stabilise the cationic intermediate [PMID:17266324, PMID:19719175]. Electrostatic interactions between Glu298A and Arg174 are thought to peturb the attraction of the product to the active site, and therefore facilitate the removal of product from the active site [PMID:17511471].
Step 2. The lone pair of electrons present on the reduced FAD attack the oxonium intermediate, forming a substrate-cofactor covalent complex.
Step 3. The FAD N5 atom uses electron density accumulating from the cleavage of the N-H bond to initiate an internal elimination reaction, resulting in the cleavage of the sugar ring while covalently attached to the cofactor. The rearrangements of protonation states have been inferred.
Step 4. The opened ring now undergoes a five exo-tet cyclisation reaction with the C4-OH, which is enthalpically more favourable to the six exo-tet attack, which would give the original six-membered ring. The rearrangements of protonation states have been inferred.
Step 5. The oxygen lone pair kicks out the FAD N5, regenerating the reduced form of the cofactor.
Step 6. In the reverse of the first step, the phosphate group reattaches to the UDP-furanose.
Chemical components: bimolecular nucleophilic addition, native state of cofactor regenerated, inferred reaction step, overall product formed, proton transfer, unimolecular elimination by the conjugate base, cofactor used, overall reactant used, intermediate formation, rate-determining step
References: UDP-galactopyranose mutase has a novel structure and mechanism. (PMID:11573090); Domain Orientation in the Inactive Response RegulatorMycobacterium tuberculosisMtrA Provides a Barrier to Activation†,‡ (PMID:17511470); A unique catalytic mechanism for UDP-galactopyranose mutase (PMID:15133501); Site-Directed Mutagenesis of UDP-Galactopyranose Mutase Reveals a Critical Role for the Active-Site, Conserved Arginine Residues† (PMID:17511471); Nucleophilic participation of reduced flavin coenzyme in mechanism of UDP-galactopyranose mutase. (PMID:22187430); In Crystallo Capture of a Covalent Intermediate in the UDP-Galactopyranose Mutase Reaction. (PMID:26836146); Structural insight into the unique substrate binding mechanism and flavin redox state of UDP-galactopyranose mutase from Aspergillus fumigatus. (PMID:22334662); Synthesis and analysis of substrate analogues for UDP-galactopyranose mutase: implication for an oxocarbenium ion intermediate in the catalytic mechanism. (PMID:17266324); X-ray crystallography reveals a reduced substrate complex of UDP-galactopyranose mutase poised for covalent catalysis by flavin. (PMID:19719175); doi:10.1021/ja991582r

Mechanism proposal 3 (rating 1 of 3): Nucleophilic attack by N5 of reduced FAD on C1 of UDP-Galp via an SN1 type mechanism results in the loss of UDP. The charged leaving group is stabilised by electrostatic and hydrogen bonding interactions with Arg170 and Arg278. The imminium intermediate is formed by a single electron transfer type reaction and a covalent intermediate is formed bwteeen the FAD N5 and C1 of the sugar. This results in the opening of the ring at the OH6 position. The negative charge at N1 is required to increase the nucleophilicity of N5. The intramolecular nucleophilic attack by OH4 on the imminium group forms a new galactofuranose ring still bound to N5 of the reduced FAD. To release the sugar from the enzyme cofactor, UDP attacks the C1 position leading to lysis of the C1-N5 bond and release of UDP-Galf.
Step 1. Chemical modification of the substrate suggests the departure of UDP to occur by an SN1 type mechanism, with the ring oxygen eliminating UDP and forming an oxonium intermediate [PMID:17266324]. Evidence from mutagenesis studies of homologous proteins from other species suggests the main role of the active site amino acids is to anchor the substrate, intermediates and cofactor into a reactive conformation and also to stabilise the cationic intermediate [PMID:17266324, PMID:19719175]. Electrostatic interactions between Glu298A and Arg174 are thought to peturb the attraction of the product to the active site, and therefore facilitate the removal of product from the active site [PMID:17511471].
Step 2. A single electron is transferred from the FAD cofactor to the intermediate.
Step 3. A coligation reaction occurs to form the covalent intermediate.
Step 4. The FAD N5 atom uses electron density accumulating from the cleavage of the N-H bond to initiate an internal elimination reaction, resulting in the cleavage of the sugar ring while covalently attached to the cofactor. The rearrangements of protonation states have been inferred.
Step 5. The opened ring now undergoes a five exo-tet cyclisation reaction with the C4-OH, which is enthalpically more favourable to the six exo-tet attack, which would give the original six-membered ring. The rearrangements of protonation states have been inferred.
Step 6. The oxygen lone pair kicks out the FAD N5, regenerating the reduced form of the cofactor.
Step 7. In the reverse of the first step, the phosphate group reattaches to the UDP-furanose.
Chemical components: bimolecular nucleophilic addition, colligation, native state of cofactor regenerated, inferred reaction step, overall product formed, proton transfer, unimolecular elimination by the conjugate base, electron transfer, cofactor used, overall reactant used, intermediate formation, rate-determining step

Mechanism proposal 4 (rating 1 of 3): In the first step, the anomeric C1−O bond is broken in a reaction drawn here to involve the direct nucleophilic attack of the axial 4‘-hydroxyl group on C1, displacing UDP and generating a bicyclo acetal. The β-phosphorus atom of enzyme-bound UDP is torsionally unrestricted, and the oxygen atoms are torsiosymmetric and scramble. In the second step, bond cleavage between the ring oxygen O-5 and C1 must take place since the α-anomer is formed as the sole product, and direct nucleophilic attack by UDP on the anomeric center of the bicyclo acetal would generate β-UDPgalf. This step is shown to proceeding via anchimeric assistance. In the third step, nucleophilic attack by UDP on the anomeric C1 position generates the product α-UDP-galf.
Step 1. A base (inferred to be Arg247 due to proximity) abstracts a proton from the substrate, initiating a nucleophilic attack of the deprotonated hydroxyl group on the anomeric carbon, displacing the diphosphate group.
Step 2. The cyclic intermediate collapses.
Step 3. The eliminated phosphate attacks the anomeric carbon to form the final product.
Chemical components: bimolecular nucleophilic addition, inferred reaction step, overall product formed, native state of enzyme regenerated, decyclisation, overall reactant used, intermediate formation, proton transfer, intramolecular elimination
References: doi:10.1021/ja991582r

Catalytic residues:
- Arg174 (Arg174 in PDB 1i8t chain A): electrostatic stabiliser, hydrogen bond donor
- Asp348 (Asp348 in PDB 1i8t chain A, CATH 3.40.50.720): electrostatic stabiliser, steric role
- Arg278 (Arg278 in PDB 1i8t chain A): electrostatic stabiliser, hydrogen bond donor
- Glu298 (Glu298 in PDB 1i8t chain A): electrostatic stabiliser, hydrogen bond acceptor, steric role
- Tyr346 (Tyr346 in PDB 1i8t chain B, CATH 3.40.50.720): electrostatic stabiliser, hydrogen bond donor, steric role
- Arg247 (Arg247 in PDB 1i8t chain B): electrostatic stabiliser, hydrogen bond donor, proton acceptor, proton donor
- Arg170 (Arg170 in PDB 1i8t chain A): electrostatic stabiliser
